Selenocysteinyl-tRNA(Sec) biosynthesis in Rickettsia canadensis (strain McKiel)

Class: Aminoacyl-tRNA biosynthesis

Sub-pathway: L-seryl-tRNA(Sec) from L-serine and tRNA(Sec)
Step 1 of 1: Serine--tRNA ligase, gene serS (A1E_05000), UniProt A8EZY3, EC 6.1.1.11
  tRNA(Ser) + L-serine + ATP = L-seryl-tRNA(Ser) + AMP + diphosphate + H(+) [RHEA:12292]
  tRNA(Sec) + L-serine + ATP = L-seryl-tRNA(Sec) + AMP + diphosphate + H(+) [RHEA:42580]
  Location: Cytoplasm
  Function: Catalyzes the attachment of serine to tRNA(Ser). Is also able to aminoacylate tRNA(Sec) with serine, to form the misacylated tRNA L-seryl-tRNA(Sec), which will be further converted into selenocysteinyl-tRNA(Sec).
  Evidence for the pathway: by sequence model
